Operon: yhcY to yhdA operon
Species: Bacillus subtilis 168
Database: SubtiWiki

Genes in order:
1. yhcY (BSU_09320): two-component sensor kinase
2. yhcZ (BSU_09330): two-component response regulator
3. yhdA (BSU_09340): NADPH-dependent FMN oxidoreductase

Activated by: liaR
Sigma factor: sigA
